A KEGG ortholog group

Diseases:
- Autosomal recessive spastic ataxia of Charlevoix-Saguenay (H01170)
- Spastic ataxia (H01351)

Functional classification:
- KEGG Orthology (KO) > Brite Hierarchies > Protein families: metabolism > Protein phosphatases and associated proteins
- Protein phosphatases and associated proteins > Protein serine/threonine phosphatases > Phosphoprotein phosphatases (PPPs) > Protein phosphatase-1 > PP1-interacting proteins (PIPs)

This ortholog is sacsin.
KEGG ortholog K17592
Symbol: SACS

Genes in model organisms:
- Homo sapiens (human): SACS
- Mus musculus (house mouse): Sacs
- Arabidopsis thaliana (thale cress): AT5G23110
- Rattus norvegicus (rat): Sacs
- Danio rerio (zebrafish): sacs2, sacs
- Oryza sativa japonica (Japanese rice): 4337386

References:
- Parfitt DA et al. The ataxia protein sacsin is a functional co-chaperone that protects against polyglutamine-expanded ataxin-1. Hum Mol Genet 18:1556-65 (2009) doi:10.1093/hmg/ddp067
